Reaction: Isolecyl-Tryptophanyl-Tyrosine (MNXM744761) [side 1] = Isolecyl-Tryptophanyl-Tyrosine (MNXM744761) [side 2]
Mass and charge balanced. Transport between compartments.
Compounds:
- Isolecyl-Tryptophanyl-Tyrosine (MNXM744761; biggM:iletrptyr), C26H32N4O5, charge 0, SMILES CCC(C)[C@@H](N)C(=O)N[C@@H](CC1=CNC2=C1C=CC=C2)C(=O)N[C@H](CC1=CC=C(O)C=C1)C(=O)O

The same reaction in each source database:
- BiGG: Isolecyl-Tryptophanyl-Tyrosine [model boundary] = Isolecyl-Tryptophanyl-Tyrosine [extracellular]

Names: Exchange of IleTrptyr

Source identifiers: BiGG EX_iletrptyr_e
MetaNetX MNXR156858
